Transport reactions in Escherichia coli (part 8 of 9)
Subsystem of Kim2021 - Development of a Genome-Scale Metabolic Model and Phenome Analysis of the Probiotic Escherichia coli Strain Nissle 1917 (BioModels BIOMD0000001062), a genome-scale metabolic model of Escherichia coli. It holds 924 reactions and 476 genes.
The model assigns no subsystems; reactions are grouped by the KEGG pathway of their KEGG reaction, so a group may be only a fragment of its pathway.

reaction | equation | compartment | EC | gene rule | PMID
TUNGSabcpp: Tungstate transport via ABC system (periplasm) | Tungstate [periplasm] + ATP [cytosol] + H2O [cytosol] -> Tungstate [cytosol] + ADP [cytosol] + H+ [cytosol] + Phosphate [cytosol] | several | 3.6.3.55 | modB [ECOLIN_RS04070] and modC [ECOLIN_RS04075] and modA [ECOLIN_RS04065] | -
5MTRtex: 5-Methylthio-D-ribose transport via proton diffusion (extracellular to periplasm) | 5-Methylthio-D-ribose [extracellular space] <-> 5-Methylthio-D-ribose [periplasm] | several | - | ompN [ECOLIN_RS08090] or ompF [ECOLIN_RS04920] or ompC [ECOLIN_RS12935] or phoE [ECOLIN_RS01820] | -
PPAtex: Propionate transport via diffusion | Propionate (n-C3:0) [extracellular space] <-> Propionate (n-C3:0) [periplasm] | several | - | phoE [ECOLIN_RS01820] or ompN [ECOLIN_RS08090] or ompF [ECOLIN_RS04920] or ompC [ECOLIN_RS12935] | -
PPAt4pp: Na+/Propionate symporter (periplasm) | Propionate (n-C3:0) [periplasm] + Sodium [periplasm] -> Sodium [cytosol] + Propionate (n-C3:0) [cytosol] | several | - | putP [ECOLIN_RS05300] | -
THYMt3pp: Thymine transport out via proton antiport (periplasm) | H+ [periplasm] + Thymine [cytosol] -> Thymine [periplasm] + H+ [cytosol] | several | - | - | -
THYMtex: Thymine transport via diffusion (extracellular to periplasm) | Thymine [extracellular space] <-> Thymine [periplasm] | several | - | phoE [ECOLIN_RS01820] or ompN [ECOLIN_RS08090] or ompC [ECOLIN_RS12935] or ompF [ECOLIN_RS04920] | -
PSCLYStex: Psicoselysine transporter via diffusion (extracellular) | Psicoselysine [extracellular space] <-> Psicoselysine [periplasm] | several | - | ompF [ECOLIN_RS04920] or ompC [ECOLIN_RS12935] or ompN [ECOLIN_RS08090] or phoE [ECOLIN_RS01820] | -
PSCLYSt2pp: Psicoselysine transport via proton symport (periplasm) | Psicoselysine [periplasm] + H+ [periplasm] -> Psicoselysine [cytosol] + H+ [cytosol] | several | - | - | -
LALADGLUtex: L-alanyl-D-glutamate transport via diffusion (extracellular to periplasm) | L-alanine-D-glutamate [extracellular space] <-> L-alanine-D-glutamate [periplasm] | several | - | ompC [ECOLIN_RS12935] or ompN [ECOLIN_RS08090] or phoE [ECOLIN_RS01820] or ompF [ECOLIN_RS04920] | -
LALADGLUtpp: L-alanyl-D-glutamate transport in via proton symport (periplasm) | L-alanine-D-glutamate [periplasm] + H+ [periplasm] -> L-alanine-D-glutamate [cytosol] + H+ [cytosol] | several | - | dtpD [ECOLIN_RS03795] or dtpA [ECOLIN_RS09120] or dtpB [ECOLIN_RS19975] or dtpC [ECOLIN_RS23900] | -
3HPPtex: 3-hydroxypropionate transport via diffusion (extracellular to periplasm) | 3-Hydroxypropanoate [extracellular space] <-> 3-Hydroxypropanoate [periplasm] | several | - | ompN [ECOLIN_RS08090] or ompF [ECOLIN_RS04920] or ompC [ECOLIN_RS12935] or phoE [ECOLIN_RS01820] | -
SELtex: Selenate transport via diffusion (extracellular to periplasm) | Selenate [extracellular space] <-> Selenate [periplasm] | several | - | ompN [ECOLIN_RS08090] or ompF [ECOLIN_RS04920] or ompC [ECOLIN_RS12935] or phoE [ECOLIN_RS01820] | -
SELabcpp: Selenatenate transport via ABC system (periplasm) | ATP [cytosol] + H2O [cytosol] + Selenate [periplasm] -> ADP [cytosol] + H+ [cytosol] + Phosphate [cytosol] + Selenate [cytosol] | several | - | (cysW [ECOLIN_RS13910] and cysA [ECOLIN_RS13905] and cysP [ECOLIN_RS13920] and cysU [ECOLIN_RS13915]) or (cysW [ECOLIN_RS13910] and cysA [ECOLIN_RS13905] and sbp [ECOLIN_RS22565] and cysU [ECOLIN_RS13915]) | -
SELtpp: Selenate transport via proton symport (periplasm) | Selenate [periplasm] + 2 H+ [periplasm] -> 2 H+ [cytosol] + Selenate [cytosol] | several | - | cysA [ECOLIN_RS13905] and cysP [ECOLIN_RS13920] and cysU [ECOLIN_RS13915] and cysW [ECOLIN_RS13910] | -
MEOHtex: Methanol transport via diffusion (extracellular to periplasm) | Methanol [extracellular space] <-> Methanol [periplasm] | several | - | ompF [ECOLIN_RS04920] or ompN [ECOLIN_RS08090] or ompC [ECOLIN_RS12935] or phoE [ECOLIN_RS01820] | -
MEOHtrpp: Methanol reversible transport via diffusion (periplasm) | Methanol [periplasm] <-> Methanol [cytosol] | several | - | none (spontaneous) | -
5MTRtpp: 5-Methylthio-D-ribose transport via proton symport (periplasm) | 5-Methylthio-D-ribose [cytosol] + H+ [cytosol] -> 5-Methylthio-D-ribose [periplasm] + H+ [periplasm] | several | - | - | -
LALALGLUtex: L-alanyl-L-glutamate transport via diffusion (extracellular to periplasm) | L-alanine-L-glutamate [extracellular space] <-> L-alanine-L-glutamate [periplasm] | several | - | ompN [ECOLIN_RS08090] or phoE [ECOLIN_RS01820] or ompF [ECOLIN_RS04920] or ompC [ECOLIN_RS12935] | -
LALALGLUtpp: L-alanyl-L-glutamate transport in via proton symport (periplasm) | L-alanine-L-glutamate [periplasm] + H+ [periplasm] -> L-alanine-L-glutamate [cytosol] + H+ [cytosol] | several | - | dtpA [ECOLIN_RS09120] or dtpB [ECOLIN_RS19975] or dtpC [ECOLIN_RS23900] or dtpD [ECOLIN_RS03795] | -
SLNTtex: Selenite transport via diffusion (extracellular to periplasm) | Selenite [extracellular space] <-> Selenite [periplasm] | several | - | ompN [ECOLIN_RS08090] or ompF [ECOLIN_RS04920] or ompC [ECOLIN_RS12935] or phoE [ECOLIN_RS01820] | -
SLNTabcpp: Selenite ABC transporter (periplasm) | ATP [cytosol] + H2O [cytosol] + Selenite [periplasm] -> ADP [cytosol] + H+ [cytosol] + Phosphate [cytosol] + Selenite [cytosol] | several | - | (cysW [ECOLIN_RS13910] and cysA [ECOLIN_RS13905] and cysP [ECOLIN_RS13920] and cysU [ECOLIN_RS13915]) or (cysW [ECOLIN_RS13910] and cysA [ECOLIN_RS13905] and sbp [ECOLIN_RS22565] and cysU [ECOLIN_RS13915]) | -
SLNTtpp: Selenite transport via proton symport (periplasm) | Selenite [periplasm] + H+ [periplasm] -> H+ [cytosol] + Selenite [cytosol] | several | - | cysA [ECOLIN_RS13905] and cysP [ECOLIN_RS13920] and cysU [ECOLIN_RS13915] and cysW [ECOLIN_RS13910] | -
3HPPtpp: 3-hydroxypropionate transport via proton symport (periplasm) | 3-Hydroxypropanoate [cytosol] + H+ [cytosol] -> 3-Hydroxypropanoate [periplasm] + H+ [periplasm] | several | - | - | -
ACOLIPAabctex: Arabinose modified core oligosaccharide lipid A transport via ABC system (periplasm to extracellular) | 4-Amino-4-deoxy-L-arabinose modified core oligosaccharide lipid A [periplasm] + ATP [cytosol] + H2O [cytosol] -> 4-Amino-4-deoxy-L-arabinose modified core oligosaccharide lipid A [extracellular space] + ADP [cytosol] + H+ [cytosol] + Phosphate [cytosol] | several | - | lptG [ECOLIN_RS24705] and lptF [ECOLIN_RS24700] and lptC [ECOLIN_RS18410] and lptB [ECOLIN_RS18420] and lptA [ECOLIN_RS18415] and lptD [ECOLIN_RS00300] and lptE [ECOLIN_RS03490] | -
ECA4COLIPAabctex: Enterobacterial common antigen (x4) core oligosaccharide lipid A transport via ABC system (periplasm to extracellular) | (enterobacterial common antigen)x4 core oligosaccharide lipid A [periplasm] + ATP [cytosol] + H2O [cytosol] -> ADP [cytosol] + (enterobacterial common antigen)x4 core oligosaccharide lipid A [extracellular space] + H+ [cytosol] + Phosphate [cytosol] | several | - | lptG [ECOLIN_RS24705] and lptF [ECOLIN_RS24700] and lptC [ECOLIN_RS18410] and lptB [ECOLIN_RS18420] and lptA [ECOLIN_RS18415] and lptD [ECOLIN_RS00300] and lptE [ECOLIN_RS03490] | -
COLIPAPabctex: Core oligosaccharide lipid A diphosphate transport via ABC system (periplasm to extracellular) | ATP [cytosol] + Core oligosaccharide lipid A diphosphate [periplasm] + H2O [cytosol] -> Core oligosaccharide lipid A diphosphate [extracellular space] + ADP [cytosol] + H+ [cytosol] + Phosphate [cytosol] | several | - | lptG [ECOLIN_RS24705] and lptF [ECOLIN_RS24700] and lptC [ECOLIN_RS18410] and lptB [ECOLIN_RS18420] and lptA [ECOLIN_RS18415] and lptD [ECOLIN_RS00300] and lptE [ECOLIN_RS03490] | -
CH4tex: Methane Transport(extracellular via diffusion) | Methane [extracellular space] <-> Methane [periplasm] | several | - | - | -
TARTRDtex: D-tartrate transport via diffusion (extracellular to periplasm) | D-tartrate [extracellular space] <-> D-tartrate [periplasm] | several | - | ompN [ECOLIN_RS08090] or ompC [ECOLIN_RS12935] or phoE [ECOLIN_RS01820] or ompF [ECOLIN_RS04920] | -
BTNtex: Biotin transport via diffusion (extracellular to periplasm) | Biotin [extracellular space] <-> Biotin [periplasm] | several | - | ompC [ECOLIN_RS12935] or ompN [ECOLIN_RS08090] or phoE [ECOLIN_RS01820] or ompF [ECOLIN_RS04920] | -
BTNt2ipp: Biotin transport via proton symport (periplasm) | Biotin [periplasm] + H+ [periplasm] -> Biotin [cytosol] + H+ [cytosol] | several | - | - | -
DHBSZ3FEabcpp: 23dhbsz3 Fe III transport via ABC system periplasm | 2-3-dihydroxybenzoylserine trimer-Fe-III [periplasm] + ATP [cytosol] + H2O [cytosol] -> 2-3-dihydroxybenzoylserine trimer-Fe-III [cytosol] + ADP [cytosol] + H+ [cytosol] + Phosphate [cytosol] | several | - | fepC [ECOLIN_RS03230] and fepG [ECOLIN_RS03235] and fepD [ECOLIN_RS03240] and fepB [ECOLIN_RS03250] | -
ARBTtex: Arbutin transport via diffusion (extracellular to periplasm) | Arbutin [extracellular space] -> Arbutin [periplasm] | several | - | ompC [ECOLIN_RS12935] or ompF [ECOLIN_RS04920] or ompN [ECOLIN_RS08090] or phoE [ECOLIN_RS01820] | -
ARBTptspp: Arbutin transport via PEP:Pyr PTS (periplasm) | Arbutin [periplasm] + Phosphoenolpyruvate [cytosol] -> Arbutin 6-phosphate [cytosol] + Pyruvate [cytosol] | several | - | bglF [ECOLIN_RS21420] and ptsI [ECOLIN_RS13880] and ptsH [ECOLIN_RS13875] | -
PYDXtex: Pyridoxal transport via diffusion (extracellular) | Pyridoxal [extracellular space] <-> Pyridoxal [periplasm] | several | - | ompC [ECOLIN_RS12935] or ompF [ECOLIN_RS04920] or ompN [ECOLIN_RS08090] or phoE [ECOLIN_RS01820] | -
PYDXtpp: Pyridoxal import | Pyridoxal [periplasm] -> Pyridoxal [cytosol] | several | - | - | -
23DOGULNt4pp: Na+/ 2,3-Dioxo-L-gulonate symport (periplasm) | 2,3-Dioxo-L-gulonate [periplasm] + Sodium [periplasm] -> 2,3-Dioxo-L-gulonate [cytosol] + Sodium [cytosol] | several | - | yiaM [ECOLIN_RS20460] and yiaO [ECOLIN_RS20470] and yiaN [ECOLIN_RS20465] | -
PYDXNtex: Pyridoxine transport via diffusion (extracellular) | Pyridoxine [extracellular space] <-> Pyridoxine [periplasm] | several | - | ompC [ECOLIN_RS12935] or ompF [ECOLIN_RS04920] or ompN [ECOLIN_RS08090] or phoE [ECOLIN_RS01820] | -
PYDXNtpp: Pyridoxine import | Pyridoxine [periplasm] -> Pyridoxine [cytosol] | several | - | - | -
DXYLONtex: D-xylonate transport via diffusion (extracellular) | D-Xylonate [extracellular space] <-> D-Xylonate [periplasm] | several | - | ompN [ECOLIN_RS08090] or ompF [ECOLIN_RS04920] or ompC [ECOLIN_RS12935] | -
DXYLONtpp: D-xylonate reversible tranposrt (periplasm) | D-Xylonate [periplasm] <-> D-Xylonate [cytosol] | several | - | - | -
PYDAMtex: Pyridoxamine transport via diffusion (extracellular) | Pyridoxamine [extracellular space] <-> Pyridoxamine [periplasm] | several | - | ompC [ECOLIN_RS12935] or ompF [ECOLIN_RS04920] or ompN [ECOLIN_RS08090] or phoE [ECOLIN_RS01820] | -
PYDAMtpp: Pyridoxamine import | Pyridoxamine [periplasm] -> Pyridoxamine [cytosol] | several | - | - | -
PSURItex: Pseudouridine transport via diffusion (extracellular to periplasm) | Pseudouridine [extracellular space] <-> Pseudouridine [periplasm] | several | - | ompF [ECOLIN_RS04920] or ompN [ECOLIN_RS08090] or ompC [ECOLIN_RS12935] or phoE [ECOLIN_RS01820] | -
PSURItpp: Pseudouridine transport via permease | Pseudouridine [periplasm] -> Pseudouridine [cytosol] | several | - | psuT [ECOLIN_RS12660] | -
AI2tpp: Quorum signal AI-2 exporter | (2R,4S)-2-methyl-2,3,3,4-tetrahydroxytetrahydrofuran [cytosol] -> (2R,4S)-2-methyl-2,3,3,4-tetrahydroxytetrahydrofuran [periplasm] | several | - | tqsA [ECOLIN_RS08945] | -
AI2tex: Ai2 transport, outer membrane | (2R,4S)-2-methyl-2,3,3,4-tetrahydroxytetrahydrofuran [extracellular space] <-> (2R,4S)-2-methyl-2,3,3,4-tetrahydroxytetrahydrofuran [periplasm] | several | - | ompC [ECOLIN_RS12935] or ompF [ECOLIN_RS04920] or phoE [ECOLIN_RS01820] or ompN [ECOLIN_RS08090] | -
Ftpp: F- efflux transport | Fluoride [cytosol] -> Fluoride [periplasm] | several | - | crcB [ECOLIN_RS03405] | -
Ftex: Fluoride transport via diffusion | Fluoride [periplasm] <-> Fluoride [extracellular space] | several | - | phoE [ECOLIN_RS01820] or ompF [ECOLIN_RS04920] or ompC [ECOLIN_RS12935] or ompN [ECOLIN_RS08090] | -
CHTBStex: Chitobiose transport via diffusion (extracellular to periplasm) | N,N'-diacetylchitobiose [extracellular space] <-> N,N'-diacetylchitobiose [periplasm] | several | - | ompC [ECOLIN_RS12935] or ompF [ECOLIN_RS04920] or ompN [ECOLIN_RS08090] or phoE [ECOLIN_RS01820] or chiP [ECOLIN_RS03685] | -
CHTBSptspp: Chitobiose transport via PEP:Pyr PTS (periplasm) | N,N'-diacetylchitobiose [periplasm] + Phosphoenolpyruvate [cytosol] -> Diacetylchitobiose-6-phosphate [cytosol] + Pyruvate [cytosol] | several | - | chbB [ECOLIN_RS09690] and chbC [ECOLIN_RS09685] and chbA [ECOLIN_RS09680] and ptsH [ECOLIN_RS13875] and ptsI [ECOLIN_RS13880] | -
SPMDt3pp: Spermidine transport out via proton antiport (periplasm) | H+ [periplasm] + Spermidine [cytosol] -> H+ [cytosol] + Spermidine [periplasm] | several | - | mdtJ [ECOLIN_RS08940] and mdtI [ECOLIN_RS08935] | -
CLBtex: Cellobiose transport transport via diffusion extracellular to periplasm | Cellobiose [extracellular space] <-> Cellobiose [periplasm] | several | - | phoE [ECOLIN_RS01820] or ompN [ECOLIN_RS08090] or ompF [ECOLIN_RS04920] or ompC [ECOLIN_RS12935] | -
CLBtpp: Cellobiose transport via permease | Cellobiose [periplasm] -> Cellobiose [cytosol] | several | - | C_RS09200 [ECOLIN_RS08750] | -
CELLBpts: Cellobiose transport via PEP:Pyr PTS | Cellobiose [periplasm] + Phosphoenolpyruvate [cytosol] -> Pyruvate [cytosol] + 6-Phospho-beta-D-glucosyl-(1,4)-D-glucose [cytosol] | several | - | chbA [ECOLIN_RS09680] and chbC [ECOLIN_RS09685] and chbB [ECOLIN_RS09690] and ptsH [ECOLIN_RS13875] and ptsI [ECOLIN_RS13880] | - Closed in the default model.
CHOLATEtpp: Cholate transport via proton antiport | Cholate c [cytosol] + H+ [periplasm] -> Cholate c [periplasm] + H+ [cytosol] | several | - | mdtM [ECOLIN_RS24925] | -
FADt: FAD transporter, periplasm | FAD [cytosol] -> FAD [periplasm] | several | - | yeeO [ECOLIN_RS11485] | -
PUACGAMtr: Transport of poly-?-1,6-N-acetyl-D-glucosamine (poly-?-1,6-N-acetyl-D-glucosamine synthase) | Poly-?-1,6-N-acetyl-D-glucosamine [cytosol] -> Poly-?-1,6-N-acetyl-D-glucosamine [periplasm] | several | - | pgaD [ECOLIN_RS05325] and pgaC [ECOLIN_RS05330] | -
PIt2rpp: Phosphate reversible transport via symport (periplasm) | H+ [periplasm] + Phosphate [periplasm] -> H+ [cytosol] + Phosphate [cytosol] | several | - | pitA [ECOLIN_RS19960] or pitB [ECOLIN_RS17215] | -
FADtex: FAD transport, outer membrane | FAD [periplasm] <-> FAD [extracellular space] | several | - | phoE [ECOLIN_RS01820] or ompC [ECOLIN_RS12935] or ompN [ECOLIN_RS08090] or ompF [ECOLIN_RS04920] | -
4HBZt3pp: 4-hydroxybenzoate transport out via antiporter | 4-Hydroxybenzoate [cytosol] + H+ [periplasm] -> 4-Hydroxybenzoate [periplasm] + H+ [cytosol] | several | - | aaeB [ECOLIN_RS18575] and aaeA [ECOLIN_RS18580] | -
2DGLCtex: 2-Deoxy-D-glucose transport via diffusion (extracellular) | 2 Deoxy D glucose [extracellular space] <-> 2 Deoxy D glucose [periplasm] | several | - | ompN [ECOLIN_RS08090] or phoE [ECOLIN_RS01820] or ompC [ECOLIN_RS12935] or ompF [ECOLIN_RS04920] | -
2DGLCptspp: 2-Deoxy-D-glucose transport via PEP:Pyr PTS (periplasm) | 2 Deoxy D glucose [periplasm] + Phosphoenolpyruvate [cytosol] -> 2 Deoxy D glucose 6 phosphate [cytosol] + Pyruvate [cytosol] | several | - | ptsH [ECOLIN_RS13875] and manX [ECOLIN_RS10110] and manZ [ECOLIN_RS10120] and ptsI [ECOLIN_RS13880] and manY [ECOLIN_RS10115] | -
PItpp: Phosphate export via facillated diffusion (periplasm) | Phosphate [cytosol] -> Phosphate [periplasm] | several | - | yjbB [ECOLIN_RS23175] | -
URATEtex: Uric acid transport | Urate [extracellular space] <-> Urate [periplasm] | several | - | ompC [ECOLIN_RS12935] or phoE [ECOLIN_RS01820] or ompF [ECOLIN_RS04920] or ompN [ECOLIN_RS08090] | -
URATEtpp: Uric acid transporter | H+ [periplasm] + Urate [periplasm] -> H+ [cytosol] + Urate [cytosol] | several | - | uacT [ECOLIN_RS16090] | -
CBL1tonex: Cob(1)alamin transport via ton system (extermal) | Cob(I)alamin [extracellular space] + H+ [periplasm] -> Cob(I)alamin [periplasm] + H+ [cytosol] | several | - | tonB [ECOLIN_RS07560] and exbD [ECOLIN_RS17300] and exbB [ECOLIN_RS17305] and btuB [ECOLIN_RS22905] | -
CBL1abcpp: Cob(1)alamin transport via ABC system (periplasm) | Cob(I)alamin [periplasm] + ATP [cytosol] + H2O [cytosol] -> Cob(I)alamin [cytosol] + ADP [cytosol] + H+ [cytosol] + Phosphate [cytosol] | several | 3.6.3.33 | btuD [ECOLIN_RS09550] and btuF [ECOLIN_RS00880] and btuC [ECOLIN_RS09560] | -
CBItonex: Cobinamide transport via ton system (extermal) | Cobinamide [extracellular space] + H+ [periplasm] -> Cobinamide [periplasm] + H+ [cytosol] | several | - | tonB [ECOLIN_RS07560] and exbD [ECOLIN_RS17300] and exbB [ECOLIN_RS17305] and btuB [ECOLIN_RS22905] | -
CBIuabcpp: Cobinamide transport via ABC system (uptake, periplasm) | Cobinamide [periplasm] + ATP [cytosol] + H2O [cytosol] -> Cobinamide [cytosol] + ADP [cytosol] + H+ [cytosol] + Phosphate [cytosol] | several | 3.6.3.33 | btuC [ECOLIN_RS09560] and btuF [ECOLIN_RS00880] and btuD [ECOLIN_RS09550] | -
CH4t2pp: Methane Transport(periplasm) | Methane [cytosol] -> Methane [periplasm] | several | - | - | -
METGLCURtex: 1-O-methyl-Beta-D-glucuronate via diffusion (extracellular) | 1-O-methyl-Beta-D-glucuronate [extracellular space] <-> 1-O-methyl-Beta-D-glucuronate [periplasm] | several | - | ompN [ECOLIN_RS08090] or phoE [ECOLIN_RS01820] or ompC [ECOLIN_RS12935] or ompF [ECOLIN_RS04920] | -
METGLCURt2pp: 1-O-methyl-Beta-D-glucuronate transport via proton symport (periplasm) | 1-O-methyl-Beta-D-glucuronate [periplasm] + H+ [periplasm] -> H+ [cytosol] + 1-O-methyl-Beta-D-glucuronate [cytosol] | several | - | uidB [ECOLIN_RS09020] | -
FMNt: FMN transporter, periplasm | FMN [cytosol] -> FMN [periplasm] | several | - | yeeO [ECOLIN_RS11485] | -
FMNtex: FMN transport, outer membrane | FMN [periplasm] <-> FMN [extracellular space] | several | - | ompF [ECOLIN_RS04920] or phoE [ECOLIN_RS01820] or ompC [ECOLIN_RS12935] or ompN [ECOLIN_RS08090] | -
CUt2pp: Copper transport out via permease (no H+) | Cu+ [cytosol] -> Cu+ [periplasm] | several | - | mscL [ECOLIN_RS18885] or mscK [ECOLIN_RS02765] or ynaI [ECOLIN_RS07990] or ybdG [ECOLIN_RS03155] or mscM [ECOLIN_RS24165] or mscS [ECOLIN_RS16250] or ybiO [ECOLIN_RS04300] | -
CYSItex: L cystine transport via diffusion extracellular to periplasm | L Cystine [extracellular space] <-> L Cystine [periplasm] | several | - | ompF [ECOLIN_RS04920] or phoE [ECOLIN_RS01820] or ompN [ECOLIN_RS08090] or ompC [ECOLIN_RS12935] | -
CYSIabcpp: L cystine uptake via ABC system periplasm | L Cystine [periplasm] + ATP [cytosol] + H2O [cytosol] -> L Cystine [cytosol] + ADP [cytosol] + H+ [cytosol] + Phosphate [cytosol] | several | 3.6.3.21 | - | -
CYSItpp: Cystine efflux transport | L Cystine [cytosol] -> L Cystine [periplasm] | several | - | yijE [ECOLIN_RS22770] | -
CS1tex: Cesium transport via diffusion | Cesium ion [extracellular space] <-> Cesium ion [periplasm] | several | - | ompF [ECOLIN_RS04920] or ompC [ECOLIN_RS12935] or phoE [ECOLIN_RS01820] or ompN [ECOLIN_RS08090] | -
ADOCBLtonex: Adenosylcobalimin transport via ton system (extermal) | Adenosylcobalamin [extracellular space] + H+ [periplasm] -> Adenosylcobalamin [periplasm] + H+ [cytosol] | several | - | tonB [ECOLIN_RS07560] and exbD [ECOLIN_RS17300] and exbB [ECOLIN_RS17305] and btuB [ECOLIN_RS22905] | -
ADOCBLabcpp: Adenosylcobalamin transport via ABC system (periplasm) | Adenosylcobalamin [periplasm] + ATP [cytosol] + H2O [cytosol] -> Adenosylcobalamin [cytosol] + ADP [cytosol] + H+ [cytosol] + Phosphate [cytosol] | several | - | btuD [ECOLIN_RS09550] and btuF [ECOLIN_RS00880] and btuC [ECOLIN_RS09560] | -
MEPNtex: Methylphosphonic acid transport via diffusion (extracellular to periplasm) | Methylphosphonic acid [extracellular space] <-> Methylphosphonic acid [periplasm] | several | - | ompF [ECOLIN_RS04920] or phoE [ECOLIN_RS01820] or ompC [ECOLIN_RS12935] or ompN [ECOLIN_RS08090] | -
MEPNabcpp: Methylpshophonic acid abc transporter | ATP [cytosol] + H2O [cytosol] + Methylphosphonic acid [periplasm] -> ADP [cytosol] + H+ [cytosol] + Methylphosphonic acid [cytosol] + Phosphate [cytosol] | several | - | phnE1 [ECOLIN_RS23755] and phnD [ECOLIN_RS23760] and phnC [ECOLIN_RS23765] | -
4ABZGLUtex: P-aminobenzoyl glutamate transport via diffusion (extracellular to periplasm) | 4-aminobenzoyl-glutamate [extracellular space] <-> 4-aminobenzoyl-glutamate [periplasm] | several | - | phoE [ECOLIN_RS01820] or ompN [ECOLIN_RS08090] or ompC [ECOLIN_RS12935] or ompF [ECOLIN_RS04920] | -
QUIN2tex: Quinate transport via diffusion (extracellular to periplasm) | Quinate [extracellular space] <-> Quinate [periplasm] | several | - | ompC [ECOLIN_RS12935] or ompN [ECOLIN_RS08090] or phoE [ECOLIN_RS01820] or ompF [ECOLIN_RS04920] | -
QUIN2tpp: Quinate transport (periplasm) | Quinate [periplasm] <-> Quinate [cytosol] | several | - | - | -
O16A4COLIPAabctex: O16 antigen (x4) core oligosaccharide lipid A transport via ABC system (periplasm to extracellular) | (O16 antigen)x4 core oligosaccharide lipid A [periplasm] + ATP [cytosol] + H2O [cytosol] -> (O16 antigen)x4 core oligosaccharide lipid A [extracellular space] + ADP [cytosol] + H+ [cytosol] + Phosphate [cytosol] | several | - | lptG [ECOLIN_RS24705] and lptF [ECOLIN_RS24700] and lptC [ECOLIN_RS18410] and lptB [ECOLIN_RS18420] and lptA [ECOLIN_RS18415] and lptD [ECOLIN_RS00300] and lptE [ECOLIN_RS03490] | -
ENLIPAabctex: Phosphoethanolamine lipid A transport via ABC system (periplasm to extracellular) | ATP [cytosol] + Phosphoethanolamine KDO(2)-lipid (A) [periplasm] + H2O [cytosol] -> ADP [cytosol] + Phosphoethanolamine KDO(2)-lipid (A) [extracellular space] + H+ [cytosol] + Phosphate [cytosol] | several | - | lptG [ECOLIN_RS24705] and lptF [ECOLIN_RS24700] and lptC [ECOLIN_RS18410] and lptB [ECOLIN_RS18420] and lptA [ECOLIN_RS18415] and lptD [ECOLIN_RS00300] and lptE [ECOLIN_RS03490] | -
DRIBtex: Deoxyribose transport via diffusion extracellular to periplasm | Deoxyribose [extracellular space] <-> Deoxyribose [periplasm] | several | - | phoE [ECOLIN_RS01820] or ompN [ECOLIN_RS08090] or ompC [ECOLIN_RS12935] | -
DRIBtpp: Deoxy D ribose transport via proton symport periplasm | Deoxyribose [periplasm] + H+ [periplasm] <-> Deoxyribose [cytosol] + H+ [cytosol] | several | - | C_RS01535 [ECOLIN_RS01585] | -
3PGtex: 3 Phospho D glycerate transport via diffusion extracellular to periplasm | 3-Phospho-D-glycerate [extracellular space] <-> 3-Phospho-D-glycerate [periplasm] | several | - | phoE [ECOLIN_RS01820] or ompN [ECOLIN_RS08090] or ompC [ECOLIN_RS12935] | -
TCBt2ex: Tricarballylate transport into periplasm | Tricarballylate [extracellular space] -> Tricarballylate [periplasm] | several | - | - | -
SALCHS4abcpp: Salmochelin S4 transport via ABC system periplasm | Salmochelin-S4 [cytosol] + ATP [cytosol] + H2O [cytosol] -> Salmochelin-S4 [periplasm] + ADP [cytosol] + H+ [cytosol] + Phosphate [cytosol] | several | - | C_RS05880 [ECOLIN_RS05755] | -
RNAMtpp: Nicotinamide riboside transport | N Ribosylnicotinamide [periplasm] -> N Ribosylnicotinamide [cytosol] | several | - | pnuC [ECOLIN_RS03995] | -
ADOCBLPP: Adenosylcobalamin phosphate phosphatase | Adenosylcobalamin-phosphate [cytosol] + H2O [periplasm] -> Adenosylcobalamin [cytosol] + Phosphate [periplasm] | several | - | cobC [ECOLIN_RS03475] | -
SALCHS2FEtonex: Salmochelin s2 Fe III import | H+ [periplasm] + Salmochelin-S2-Fe-III [extracellular space] -> H+ [cytosol] + Salmochelin-S2-Fe-III [periplasm] | several | - | C_RS05865 [ECOLIN_RS05740] | -
SALCHS2FEabcpp: Salmochelin s2 Fe III transport via ABC system periplasm | Salmochelin-S2-Fe-III [periplasm] + ATP [cytosol] + H2O [cytosol] -> Salmochelin-S2-Fe-III [cytosol] + ADP [cytosol] + H+ [cytosol] + Phosphate [cytosol] | several | - | fepB [ECOLIN_RS03250] and fepC [ECOLIN_RS03230] and fepD [ECOLIN_RS03240] and fepG [ECOLIN_RS03235] | -
FEENTER2tpp: Enterochelin transport2 via ABC system periplasm | ATP [cytosol] + Enterochelin [cytosol] + H2O [cytosol] -> ADP [cytosol] + Enterochelin [periplasm] + H+ [cytosol] + Phosphate [cytosol] | several | - | C_RS05880 [ECOLIN_RS05755] | -
PENGt1: Penicillin transport via outer membrane porin | Penicillin G [extracellular space] <-> Penicillin G [periplasm] | several | - | phoE [ECOLIN_RS01820] or ompF [ECOLIN_RS04920] or ompN [ECOLIN_RS08090] or ompC [ECOLIN_RS12935] | -
3hoxpactex: 3 hydroxyphenylacetic acid transport via diffusion extracellular to periplasm | 3 Hydroxyphenylacetic acid [extracellular space] <-> 3 Hydroxyphenylacetic acid [periplasm] | several | - | phoE [ECOLIN_RS01820] or ompF [ECOLIN_RS04920] or ompN [ECOLIN_RS08090] or ompC [ECOLIN_RS12935] | -
6APAt1: 6 aminopenicillanic acid transport via outer membrane porin | 6 Aminopenicillanic acid [extracellular space] <-> 6 Aminopenicillanic acid [periplasm] | several | - | phoE [ECOLIN_RS01820] or ompF [ECOLIN_RS04920] or ompN [ECOLIN_RS08090] or ompC [ECOLIN_RS12935] | -
GALAMtex: D Galactosamine transport transport via diffusion extracellular to periplasm | D Galactosamine [extracellular space] <-> D Galactosamine [periplasm] | several | - | phoE [ECOLIN_RS01820] or ompF [ECOLIN_RS04920] or ompN [ECOLIN_RS08090] or ompC [ECOLIN_RS12935] | -
GALAMPTSpp: D Galactosamine transport via PEPPyr  periplasm | D Galactosamine [periplasm] + Phosphoenolpyruvate [cytosol] -> D Galactosamine 6 phosphate [cytosol] + Pyruvate [cytosol] | several | - | C_RS18465 [ECOLIN_RS18045] and C_RS18485 [ECOLIN_RS18065] and C_RS18490 [ECOLIN_RS18070] and C_RS18495 [ECOLIN_RS18075] | -
FEex: Iron transporter | Iron [extracellular space] <-> Iron [periplasm] | several | - | C_RS11495 [ECOLIN_RS11380] or C_RS11490 [ECOLIN_RS11375] | -
FEpp: Iron transporter | Iron [periplasm] <-> Iron [cytosol] | several | - | C_RS11495 [ECOLIN_RS11380] or C_RS11490 [ECOLIN_RS11375] | -
SALCNtex: Salicin transport transport via diffusion extracellular to periplasm | Salicin [extracellular space] <-> Salicin [periplasm] | several | - | phoE [ECOLIN_RS01820] or ompF [ECOLIN_RS04920] or ompN [ECOLIN_RS08090] or ompC [ECOLIN_RS12935] | -
SALCtpp: Salicin transport via permease | Salicin [periplasm] -> Salicin [cytosol] | several | - | C_RS09200 [ECOLIN_RS08750] | -
SALCptspp: Salicin transport via PEPPyr  periplasm | Phosphoenolpyruvate [cytosol] + Salicin [periplasm] -> Salicin 6-phosphate [cytosol] + Pyruvate [cytosol] | several | - | C_RS09205 [ECOLIN_RS08755] and C_RS09210 [ECOLIN_RS08760] and C_RS09215 [ECOLIN_RS08765] | -
DXYLUDtex: 1-deoxy-d-xyluose transport | 1-deoxy-D-xylulose [extracellular space] <-> 1-deoxy-D-xylulose [periplasm] | several | - | phoE [ECOLIN_RS01820] or ompN [ECOLIN_RS08090] or ompC [ECOLIN_RS12935] | -